Organism: Homo sapiens

Receptors in cell-cell communication lists:
LTB4R (Leukotriene B4 receptor 1): listed by MEBOCOST, MetaLinksDB; metabolite receptor; metabolite activation; metabolite binding; score 814
LTB4R2 (Leukotriene B4 receptor 2): listed by MEBOCOST, MetaLinksDB; metabolite receptor; metabolite activation; metabolite binding; score 800
CNR1 (Cannabinoid receptor 1): listed by MetaLinksDB; metabolite activation

Ligand: 12-Keto-leukotriene B4